eNOS activation

Organism: Homo sapiens
Source: Reactome R-HSA-203615; GO: nitric oxide metabolic process (GO:0046209)

eNOS activity is regulated by numerous post-translational modifications including phosphorylation and acylation, which also modulate its interactions with other proteins and its subcellular localization.
In general, following myristoylation and palmitoylation, eNOS localizes to caveolae in the plasma membrane, where in resting cells, it is bound to caveolin and remains inactive. Several agonists that raise intracellular calcium concentrations promote calmodulin binding to eNOS and the dissociation of caveolin from the enzyme, leading to an activated eNOS-calmodulin complex.
Phosphorylation plays a significant role in regulating eNOS activity, especially the phosphorylation of Ser1177, located within the reductase domain, which increases enzyme activity by enhancing reductase activity and calcium sensitivity. In unstimulated, cultured endothelial cells, Ser1177 is rapidly phosphorylated following a variety of stimuli: fluid shear stress, insulin, estrogen, VEGF, or bradykinin. The kinases involved in this process depend upon the stimuli applied. For instance, shear stress phosphorylates Ser1177 by activating Akt and PKA; insulin activates both Akt and the AMP-activated protein kinase (AMPK); estrogen and VEGF mainly phosphorylate eNOS via Akt; whereas the bradykinin-induced phosphorylation of Ser1177 is mediated by CaMKII. When Ser1177 is phosphorylated, NO production is increased several-fold above basal levels.
The phosphorylation of a threonine residue (Thr 495), located in the CaM binding domain, is associated with a decrease in eNOS activity. When this residue is dephosphorylated, substantially more CaM binds to eNOS and elevates enzyme activity. Stimuli associated with dephosphorylation of Thr495 (e.g., bradykinin, histamine, and Ca2+ ionophores) also increase Ca2+ levels resulting in the phosphorylation of Ser1177.
Additional phosphorylation sites, such as Ser114 and Ser633, and tyrosine phosphorylation have all been detected, but their functional relevance remains unclear. It is speculated that the tyrosine phosphorylation of eNOS is unlikely to affect enzyme activity directly, but more likely to impact the protein-protein interactions with associated scaffolding and regulatory proteins.
Evidence (PubMed): 16722822, 11208594, 10551886, 12482742

Part of: Metabolism of nitric oxide: NOS3 activation and regulation

Steps, following the curated links (steps without a link are placed after those that make their inputs):

Step 1: N-myristoylation of eNOS
MYS-CoA + NOS3 → MyrG-NOS3 + CoA-SH + H+
Compartment: cytosol
Enzyme or catalyst: NMT1/2, glycylpeptide N-tetradecanoyltransferase activity (EC 2.3.1.97)
The enzymes glycylpeptide N-tetradecanoyltransferase 1 and 2 (NMT1/2) are inferred to mediate the transfer of a myristoyl (MYS) group from myristoyl-CoA to the glycine (Gly) residue exposed by removal of the aminoterminal methionine residue of nascent NOS3 (eNOS, Nitric oxide synthase 3) (Liu & Sessa 1994). The ability of NMT1/2 to mediate N-myristoylation of a wide array of proteins is well established (Gordon et al. 1991), although their activity on NMT1/2 has not been studied.
Where:
  MYS-CoA = myristoyl-CoA(4-)
  MyrG-NOS3: with N-myristoylglycine at 2
  CoA-SH = coenzyme A(4-)
  NMT1/2 = any of NMT1, NMT2
Evidence (PubMed): 2026581, 7512951
Followed by: step 2

Step 2: Palmitoylation of eNOS
MyrG-NOS3 [cytosol] + 2 PALM-CoA [cytosol] → 2 CoA-SH [cytosol] + 2xPalmC-MyrG-NOS3 [Golgi membrane]
Enzyme or catalyst: ZDHHC21 [Golgi membrane], protein-cysteine S-palmitoyltransferase activity (EC 2.3.1.225)
ZDHHC21, associated with the Golgi membrane, palmitoylates cytosolic eNOS (Nitric oxide synthase 3), enabling its localization to plasmalemmal caveolae (Garcia-Cardena et al. 1996; Shaul et al. 1996). Localization to this microdomain is likely to optimize eNOS activation and the extracellular release of nitric oxide. ZDHHC21 belongs to a family of DHHC domain-containing cysteine-rich proteins, several of which can mediate eNOS palmitoylation in cultured human endothelial cells. Only inhibition of ZDHHC21 palmitoyl transferase reduces eNOS palmitoylation, eNOS targeting, and stimulated NO production (Fernández-Hernando et al. 2006), so only ZDHHC21 activity is annotated here.
Where:
  PALM-CoA = palmitoyl-CoA(4-)
  2xPalmC-MyrG-NOS3: with S-palmitoyl-L-cysteine at 15, S-palmitoyl-L-cysteine at 26, N-myristoylglycine at 2
Evidence (PubMed): 16864653, 8626455, 8692835
Followed by: step 3

Step 3: eNOS translocation from Golgi to Caveolae
2 2xPalmC-MyrG-NOS3 [Golgi membrane] → palmitoylated, myristoylated eNOS dimer [plasma membrane]
Palymitoylated, myristoylated eNOS forms a dimer and is transported from the Golgi to the plasma membrane. Transport is thought to be mediated by intracellular vesicles, but the details remain unknown (Govers & Rabelink 2001; Oess et al. 2006).
Where:
  palmitoylated, myristoylated eNOS dimer = complex of 2 ferroheme, 2 FAD(3-), 2 FMN, Zn2+, 2 2xPalmC-MyrG-NOS3
  ferroheme = ferroheme b(2-)
Evidence (PubMed): 16722822, 11208594
Followed by: step 4, step 6

Step 4: Depalmitoylation of eNOS
palmitoylated, myristoylated eNOS dimer [plasma membrane] + 4 H2O [cytosol] → myristoylated eNOS dimer [cytosol] + 4 PALM [cytosol] + 4 H+ [cytosol]
Enzyme or catalyst: LYPLA1 dimer [cytosol], palmitoyl-(protein) hydrolase activity (EC 3.1.2.22)
Increases in intracellular calcium and calmodulin stimulate depalmitoylation of eNOS by acyl protein thioesterase 1, which displaces eNOS from the membrane. This might be a mechanism to downregulate NO production following intense stimuli.
Where:
  myristoylated eNOS dimer = complex of 2 ferroheme, 2 FAD(3-), 2 FMN, 2 BH4, 2 MyrG-NOS3, Zn2+
  BH4 = sapropterin
  PALM = hexadecanoate
  LYPLA1 dimer = complex of 2 LYPLA1
Evidence (PubMed): 10551886
Followed by: step 5

Step 5: depalmitoylated eNOS translocates from plasma membrane
myristoylated eNOS dimer [cytosol] → myristoylated eNOS dimer [Golgi membrane]
Depalmitoylated, eNOS is thought to be displaced from the plasma membrane and redistributed to other intracellular membranes, including the Golgi, where re-palmitoylation occurs. The mechanism of transport from the plasma membrane is unknown.
Evidence (PubMed): 10559837
Followed by: step 10, step 2

Step 6: eNOS associates with Caveolin-1
CAV1 [lipid droplet] + palmitoylated, myristoylated eNOS dimer [plasma membrane] → eNOS:Caveolin-1 [plasma membrane]
Enzyme or catalyst: CAV1 [lipid droplet], nitric-oxide synthase inhibitor activity
Caveolin-1 is the primary negative regulatory protein for eNOS. Caveolin-1 binding to eNOS compromises its ability to bind Calmodulin (CaM), thereby inhibiting enzyme activity. The major binding region of caveolin-1 for eNOS is within amino acids 60-101 and to a lesser extent, amino acids 135-178 (Garcia-Cardena et al. 1997; Ghosh et al. 1998).
Where:
  eNOS:Caveolin-1 = complex of palmitoylated, myristoylated eNOS dimer, CAV1
Evidence (PubMed): 8798458, 9712842, 9325253, 11498544
Followed by: step 7
Leads on, in another pathway, to: eNOS:Caveolin-1 complex binds to Nostrin (in NOSTRIN mediated eNOS trafficking)

Step 7: eNOS:Caveolin-1 complex binds to CaM
eNOS:Caveolin-1 [plasma membrane] + 2 CALM1:4xCa2+ [cytosol] → eNOS:Caveolin-1:CaM [plasma membrane]
Enzyme or catalyst: eNOS:Caveolin-1 [plasma membrane], calmodulin binding (active unit: 2xPalmC-MyrG-NOS3)
Caveolin inhibition of eNOS is relieved by calmodulin, the first step in the dissociation of eNOS from caveolin (Kone at al. 2003; Michel et al. 1997).
Where:
  CALM1:4xCa2+ = complex of 4 Ca2+, CALM1
  eNOS:Caveolin-1:CaM = complex of eNOS:Caveolin-1, 2 CALM1:4Ca2+
  CALM1:4Ca2+ = complex of CALM1, 4 Ca2+
Evidence (PubMed): 9188442, 12842859
Follows, from another pathway: Calcium binds calmodulin (in Inactivation, recovery and regulation of the phototransduction cascade)
Followed by: step 8

Step 8: HSP90 binds eNOS:Caveolin-1:CaM complex
eNOS:Caveolin-1:CaM [plasma membrane] + HSP90AA1(2-732) [cytosol] → CALM1:4xCa2+ [cytosol] + eNOS:Caveolin-1:CaM:HSP90 [plasma membrane]
Enzyme or catalyst: HSP90AA1(2-732) [cytosol], nitric-oxide synthase regulator activity
HSP90 interacts with the amino terminus of eNOS (amino acids 442-600) and facilitates displacement of caveolin by calmodulin (CaM).
Where:
  eNOS:Caveolin-1:CaM:HSP90 = complex of eNOS:Caveolin-1, CALM1:4Ca2+, HSP90AA1(2-732)
Evidence (PubMed): 9580552, 12482742, 11988487
Followed by: step 9

Step 9: Caveolin-1 dissociates from eNOS:CaM:HSP90 complex
eNOS:Caveolin-1:CaM:HSP90 [plasma membrane] → CAV1 [lipid droplet] + eNOS:CaM:HSP90 [plasma membrane]
Enzyme or catalyst: eNOS:Caveolin-1:CaM:HSP90 [plasma membrane], nitric-oxide synthase regulator activity (active unit: HSP90AA1(2-732))
HSP90 facilitates the CaM-induced displacement of caveolin from eNOS (Gratton et al. 2000).
Where:
  eNOS:CaM:HSP90 = complex of palmitoylated, myristoylated eNOS dimer, CALM1:4Ca2+, HSP90AA1(2-732)
Evidence (PubMed): 10781589
Followed by: step 10

Step 10: AKT1 binds eNOS complex via HSP90
p-T308,S473-AKT1 [cytosol] + eNOS:CaM:HSP90 [plasma membrane] → eNOS:CaM:HSP90:p-AKT1 [plasma membrane]
Enzyme or catalyst: eNOS:CaM:HSP90 [plasma membrane], enzyme-substrate adaptor activity (active unit: HSP90AA1(2-732))
AKT1 is recruited to the M domain of HSP90 (Fontana et al. 2002; Takahashi & Mendelsohn 2003).
Where:
  p-T308,S473-AKT1: with O-phospho-L-threonine at 308, O-phospho-L-serine at 473
  eNOS:CaM:HSP90:p-AKT1 = complex of p-T308,S473-AKT1, eNOS:CaM:HSP90
Evidence (PubMed): 12799359, 11988487
Follows, from another pathway: PDPK1 phosphorylates AKT at T308 (in SARS-CoV-2 targets host intracellular signalling and regulatory pathways)
Followed by: step 11

Step 11: AKT1 phosphorylates eNOS
eNOS:CaM:HSP90:p-AKT1 [plasma membrane] + ATP [cytosol] → ADP [cytosol] + H+ [cytosol] + p-S1177-eNOS:CaM:HSP90:p-AKT1 [plasma membrane]
Enzyme or catalyst: eNOS:CaM:HSP90:p-AKT1 [plasma membrane], protein serine/threonine kinase activity (active unit: p-T308,S473-AKT1) (EC 2.7.11.-)
HSP90 serves as a scaffold to promote productive interaction between AKT1 and eNOS. Due to the proximity of these proteins once complexed with HSP90, AKT1 phosphorylates eNOS at Ser1177. When Ser1177 is phosphorylated, the level of NO production is elevated two- to three-fold above basal level.
Where:
  p-S1177-eNOS:CaM:HSP90:p-AKT1 = complex of p-T308,S473-AKT1, HSP90AA1(2-732), CALM1:4xCa2+, p-S1177-eNOS dimer
  p-S1177-eNOS dimer = complex of 2 ferroheme, 2 FAD(3-), 2 2xPalmC-MyrG-p-S1177-NOS3, 2 FMN, 2 BH4, Zn2+
  2xPalmC-MyrG-p-S1177-NOS3: with O-phospho-L-serine at 1177, S-palmitoyl-L-cysteine at 15, S-palmitoyl-L-cysteine at 26, N-myristoylglycine at 2
Evidence (PubMed): 10469573, 10376603, 10376602
Followed by: step 12

Step 12: The cofactor BH4 is required for electron transfer in the eNOS catalytic cycle
BH4 [cytosol] + p-S1177-eNOS:CaM:HSP90:p-AKT1 [plasma membrane] → p-S1177-eNOS:CaM:HSP90:p-AKT1:BH4 [plasma membrane]
Enzyme or catalyst: p-S1177-eNOS:CaM:HSP90:p-AKT1 [plasma membrane], tetrahydrobiopterin binding (active unit: 2xPalmC-MyrG-p-S1177-NOS3)
The cofactor tetrahydrobiopterin (BH4) ensures endothelial nitric oxide synthase (eNOS) couples electron transfer to L-arginine oxidation (Berka et al. 2004). During catalysis, electrons derived from NADPH transfer to the flavins FAD and FMN in the reductase domain of eNOS and then on to the ferric heme in the oxygenase domain of eNOS. BH4 can donate an electron to intermediates in this electron transfer and is oxidised in the process, forming the BH3 radical. This radical can be reduced back to BH4 by iron, completing the cycle and forming ferrous iron again. Heme reduction enables O2 binding and L-arginine oxidation to occur within the oxygenase domain (Stuehr et al. 2009).
Where:
  p-S1177-eNOS:CaM:HSP90:p-AKT1:BH4 = complex of BH4, p-S1177-eNOS:CaM:HSP90:p-AKT1
Evidence (PubMed): 15476407, 19583767
Followed by: step 13

Step 13: NO biosynthesis
3 NADPH + 2 L-Arg + O2 + H+ → 2 NO + 2 L-Citrulline + 4 H2O + 3 NADP+
Compartment: cytosol
Enzyme or catalyst: p-S1177-eNOS:CaM:HSP90:p-AKT1:BH4 [plasma membrane], nitric-oxide synthase activity (active unit: 2xPalmC-MyrG-p-S1177-NOS3) (EC 1.14.13.39)
Inhibited by: ADMA
Nitric oxide (NO) is produced from L-arginine by the family of nitric oxide synthases (NOS) enzymes, forming the free radical NO and citrulline as byproduct (Janssens et al. 1992). The cofactor tetrahydrobiopterin (BH4) is an essential requirement for the delivery of an electron to the intermediate in the catalytic cycle of NOS.
Where:
  L-Arg = L-argininium(1+)
  NO = nitric oxide
  L-Citrulline = L-citrulline zwitterion
  ADMA = N(omega),N(omega)-dimethyl-L-argininium(1+)
Evidence (PubMed): 15467163, 7526779, 1378832, 8782602, 9173876
Followed by: step 18

Step 14: CYGB dioxygenates NO
NO + O2 + CYGB(Fe2+) dimer → NO3- + CYBG(Fe3+) dimer
Compartment: cytosol
Enzyme or catalyst: CYGB(Fe2+) dimer, nitric oxide dioxygenase activity, heme protein as donor (active unit: CYGB)
Positive regulators: AscH- | CYB5B [endoplasmic reticulum membrane]
Cytosolic cytoglobin dimer, CYGB(Fe2+) catalyzes the reaction of O2 and NO to form NO3, converting CYBG(Fe2+) to CYBG(Fe3+) in the process (Gardner 2005; Gardner et al. 2010; Hamdane et al. 2003). For CYBG to function catalytically, its associated Fe3+ must be reduced to Fe2+ (Smagghe et al. 2008). This reduction can be efficiently mediated by ascorbate (Liu et al. 2013) and by CYB5B (cytochrome b5 type B) in vitro (Amdahl et al. 2017). The molecular details of the physiological reduction process remain unclear, so these entities are annotated as positive regulators of the dioxygenation reaction catalyzed by CYGB.
Where:
  CYGB(Fe2+) dimer = complex of 2 CYGB:ferroheme
  CYGB:ferroheme = complex of ferroheme, CYGB
  NO3- = nitrate
  CYBG(Fe3+) dimer = complex of 2 CYGB:ferriheme
  CYGB:ferriheme = complex of ferriheme, CYGB
  ferriheme = ferriheme b(1-)
  AscH- = L-ascorbate
Evidence (PubMed): 23710929, 19147491, 14530264, 11893755, 20511233, 15598505, 28671819, 18446211
Follows, from another pathway: CYGB binds O2 (in Intracellular oxygen transport)

Step 15: Salvage - Sepiapterin is reduced to q-BH2
NADPH + sepiapterin + H+ → q-BH2 + NADP+
Compartment: cytosol
Enzyme or catalyst: p-SPR dimer, sepiapterin reductase (NADP+) activity (EC 1.1.1.153)
In the first of two salvage steps to maintain BH4 levels in the cell, sepiapterin is taken up by the cell and reduced by sepiapterin reductase (SRP) to form BH2 (Sawabe et al. 2008).
Where:
  sepiapterin = L-sepiapterin
  q-BH2 = L-erythro-7,8-dihydrobiopterin
  p-SPR dimer = complex of 2 p-S213-SPR
  p-S213-SPR: with O-phospho-L-serine at 213
Evidence (PubMed): 18511317
Followed by: step 16
Leads on, in another pathway, to: Salvage - BH2 is reduced to BH4 by DHFR (in Tetrahydrobiopterin (BH4) synthesis, recycling, salvage and regulation)

Step 16: BH2 binding can lead to eNOS uncoupling
p-S1177-eNOS:CaM:HSP90:p-AKT1:BH4 [plasma membrane] + q-BH2 [cytosol] → p-S1177-eNOS:CaM:HSP90:p-AKT1:BH2 [plasma membrane] + BH4 [cytosol]
Enzyme or catalyst: p-S1177-eNOS:CaM:HSP90:p-AKT1:BH4 [plasma membrane], tetrahydrobiopterin binding (active unit: 2xPalmC-MyrG-p-S1177-NOS3)
The oxidation product of BH4, 7,8-dihydrobiopterin (BH2), can compete with BH4 for binding to eNOS. This can lead to the uncoupling of eNOS and can result in the formation of reactive oxygen species (Vasquez-Vivar et al. 2002).
Where:
  p-S1177-eNOS:CaM:HSP90:p-AKT1:BH2 = complex of p-T308,S473-AKT1, q-BH2, HSP90AA1(2-732), CALM1:4xCa2+, p-S1177-eNOS dimer
Evidence (PubMed): 11879202
Follows, from another pathway: The BH3 radical can decay to dihydrobiopterin (BH2) (in Tetrahydrobiopterin (BH4) synthesis, recycling, salvage and regulation)
Followed by: step 17

Step 17: NADPH + 2 O2 => H(+) + NADP(+) + 2 superoxide
NADPH + 2 O2 → 2 O2.- + H+ + NADP+
Compartment: cytosol
Enzyme or catalyst: p-S1177-eNOS:CaM:HSP90:p-AKT1:BH2 [plasma membrane], superoxide-generating NAD(P)H oxidase activity (active unit: 2xPalmC-MyrG-p-S1177-NOS3) (EC 1.6.3)
BH2 may compete with BH4 to bind eNOS, uncoupling eNOS leading to the formation of superoxide rather than nitric oxide. BH2, the oxidised form of BH4, cannot contribute electrons to heme in the reductase domain of eNOS, thereby uncoupling it from arginine oxidation and producing superoxide from oxygen instead (Vasquez-Vivar et al. 2002).
Where:
  O2.- = superoxide
Evidence (PubMed): 11879202
Followed by: step 18

Step 18: nitric oxide + superoxide => peroxynitrite
NO + O2.- → ONOO-
Compartment: cytosol
Superoxide (O2.-) formed from an uncoupled eNOS action, together with nitric oxide (NO) formed from a coupled eNOS action, readily react together to fom peroxynitrite (ONOO-) (Jourd'heuil et al. 2001, Reiter et al. 2000).
Where:
  ONOO- = peroxynitrite
Evidence (PubMed): 11373284, 10906340
Leads on, in another pathway, to: Peroxynitrite can oxidise BH4 to the BH3 radical (in Tetrahydrobiopterin (BH4) synthesis, recycling, salvage and regulation)

Step 19: DDAH1 hydrolyses ADMA to DMA and L-Cit
ADMA + H2O → DMA + L-Citrulline
Compartment: cytosol
Enzyme or catalyst: DDAH1, dimethylargininase activity (EC 3.5.3.18)
N(G),N(G)-dimethylarginine dimethylaminohydrolase 1 (DDAH1) plays a role in the regulation of nitric oxide generation by catalyzing the hydrolysis an endogenous inhibitor of nitric oxide synthase (NOS), N(omega),N(omega)-dimethyl-L-arginine (ADMA) to dimethylamine (DMA) and L-citrulline (L-Cit) (Forbes et al. 2008, Wang et al. 2009). DDAH2, an isoform of DDAH1 previously thought to catalyze this reaction (Cillero-Pastor et al. 2012) has recently been shown to have no detectable catalytic activity against ADMA under conditions in which DDAH1 is active (Ragavan et al. 2023).
Where:
  DMA = dimethylaminium
Evidence (PubMed): 19663506, 21898353, 18171027, 37296100

Genes (13): AKT1, CALM1, CAV1, CYB5B, CYGB, DDAH1, HSP90AA1, LYPLA1, NMT1, NMT2, NOS3, SPR, ZDHHC21